3,3',5',5,7-pentahydroflavanone
Rattus norvegicus, Comparative Toxicogenomics Database, MeSH C438036

Interactions in context:
- 3,3',5',5,7-pentahydroflavanone inhibits the reaction [Dietary Fats results in decreased activity of CAT protein] (PMID 30372826)
- 3,3',5',5,7-pentahydroflavanone inhibits the reaction [Dietary Fats results in decreased expression of UCP1 mRNA] (PMID 30372826)

Effects on cell and tissue processes:
- 3,3',5',5,7-pentahydroflavanone inhibits the reaction [Dietary Fats results in increased lipid oxidation], in Serum (PMID 30372826)
- 3,3',5',5,7-pentahydroflavanone inhibits the reaction [[Dietary Fats results in increased lipid oxidation] which results in increased abundance of Thiobarbituric Acid Reactive Substances], in Serum (PMID 30372826)
- 3,3',5',5,7-pentahydroflavanone inhibits the reaction [Dietary Fats results in increased negative regulation of superoxide dismutase activity], in Erythrocytes (PMID 30372826)
